Organism: Homo sapiens
Source: UniProt tissue, tissue

Members (23):
- ASPA, ATP2B3, CNBP, COQ2, DHRS1, DHRS7, DPP10, FTO, INSM2, IRAG2, KISS1R, KLK15, MTA1, NPY6R, OXCT1, RSPO1, RXFP3, SLC17A4, SLC22A8, SLC27A6, TH, TNFAIP8, UCN

Category: Adrenal glands